Curated chemical-gene interactions, Comparative Toxicogenomics Database (part 6 of 8)
Organism: Mus musculus

- [[Copper co-treated with Lead co-treated with Cadmium co-treated with Zinc co-treated with Mercury co-treated with Chromium co-treated with Manganese co-treated with Nickel] affects reactive oxygen species metabolic process] which results in increased abundance of the compound, in Epidermis, Cell Line (PMID 28035397)
- corilagin inhibits the reaction [[TNFSF11 protein affects reactive oxygen species metabolic process] which results in increased abundance of the compound], in Bone Marrow Cells, Osteoclasts, Cells, Cultured, Intracellular Space (PMID 35307913)
- CP protein inhibits the reaction [[butylbenzyl phthalate results in increased reactive oxygen species metabolic process] which results in increased abundance of the compound], in Sertoli Cells, Cells, Cultured (PMID 39921026)
- [cupric chloride affects reactive oxygen species metabolic process] which results in increased abundance of the compound, in Dopaminergic Neurons, Cell Line, Transformed (PMID 37981210)
- [cupric chloride results in increased abundance of Copper] promotes the reaction [[[lead acetate results in increased abundance of Lead] which results in increased reactive oxygen species metabolic process] which results in increased abundance of the compound], in Neurons, Cell Line, Transformed (PMID 40010429)
- [[cupric chloride results in increased abundance of Copper] which results in increased reactive oxygen species metabolic process] which results in increased abundance of the compound, in Neurons, Cell Line, Transformed (PMID 40010429)
- Curcumin inhibits the reaction [[Dibutyl Phthalate affects reactive oxygen species metabolic process] which results in increased abundance of the compound], in Spleen (PMID 31712109)
- Curcumin inhibits the reaction [[[Ovalbumin co-treated with lipopolysaccharide, Escherichia coli O111 B4] affects reactive oxygen species metabolic process] which results in increased abundance of the compound], in Lung (PMID 34998855)
- [cyanoginosin LR affects reactive oxygen species metabolic process] which results in increased abundance of the compound, in Liver (PMID 32061150)
- [[cyanoginosin LR co-treated with Kainic Acid] affects reactive oxygen species metabolic process] which results in increased abundance of the compound, in Hippocampus (PMID 34352349)
- [Cyclophosphamide affects reactive oxygen species metabolic process] which results in increased abundance of the compound, in Oocytes, Intracellular Space (PMID 37863343)
- [Cyclophosphamide results in increased reactive oxygen species metabolic process] which results in increased abundance of the compound, in Ovary (PMID 39952379)
- Cyclosporine inhibits the reaction [[Arsenic results in increased reactive oxygen species metabolic process] which results in increased abundance of the compound], in Hepatocytes, Cells, Cultured, Intracellular Space (PMID 36117518)
- Cyclosporine inhibits the reaction [notoginsenoside R1 inhibits the reaction [[triethylene glycol dimethacrylate affects reactive oxygen species metabolic process] which results in increased abundance of the compound]], in Dental Papilla, Cell Line, Mitochondria (PMID 33689844)
- [cypermethrin affects reactive oxygen species metabolic process] which results in increased abundance of the compound, in NIH 3T3 Cells (PMID 32214279)
- [cypermethrin affects reactive oxygen species metabolic process] which results in increased abundance of the compound, in Embryonic Stem Cells, Cell Line (PMID 32214279)
- [cypermethrin affects reactive oxygen species metabolic process] which results in increased abundance of the compound, in Neurons, Cells, Cultured (PMID 31907151)
- [decabromobiphenyl ether affects reactive oxygen species metabolic process] which results in increased abundance of the compound, in Testis (PMID 34936917)
- [decabromobiphenyl ether affects reactive oxygen species metabolic process] which results in increased abundance of the compound, in Spermatocytes, Cell Line, Transformed (PMID 34936917)
- [decabromobiphenyl ether affects reactive oxygen species metabolic process] which results in increased abundance of the compound, in Liver (PMID 34757160)
- decabromobiphenyl ether promotes the reaction [[[osteum co-treated with Palmitic Acid] affects reactive oxygen species metabolic process] which results in increased abundance of the compound], in Liver (PMID 34757160)
- Deferoxamine inhibits the reaction [[Busulfan affects reactive oxygen species metabolic process] which results in increased abundance of the compound], in Testis (PMID 32416107)
- Deferoxamine inhibits the reaction [[Busulfan affects reactive oxygen species metabolic process] which results in increased abundance of the compound], in Testis, Cell Line (PMID 38220133)
- [Dexamethasone co-treated with Curcumin] inhibits the reaction [[[Ovalbumin co-treated with lipopolysaccharide, Escherichia coli O111 B4] affects reactive oxygen species metabolic process] which results in increased abundance of the compound], in Lung (PMID 34998855)
- Dexamethasone inhibits the reaction [[[Ovalbumin co-treated with lipopolysaccharide, Escherichia coli O111 B4] affects reactive oxygen species metabolic process] which results in increased abundance of the compound], in Lung (PMID 34998855)
- Dexamethasone inhibits the reaction [[Paraquat affects reactive oxygen species metabolic process] which results in increased abundance of the compound], in Lung (PMID 21801858)
- [Dextran Sulfate results in increased reactive oxygen species metabolic process] which results in increased abundance of the compound, in Colon (PMID 32711312)
- [Dextromethorphan affects reactive oxygen species metabolic process] which results in increased abundance of the compound, in Prefrontal Cortex (PMID 34740715)
- diallyl disulfide inhibits the reaction [[lipopolysaccharide, Escherichia coli O111 B4 affects reactive oxygen species metabolic process] which results in increased abundance of the compound], in RAW 264.7 Cells (PMID 34896185)
- diallyl trisulfide inhibits the reaction [[[Lipopolysaccharides co-treated with Uric Acid] affects reactive oxygen species metabolic process] which results in increased abundance of the compound], in RAW 264.7 Cells, Intracellular Space (PMID 36796188)
- diallyl trisulfide inhibits the reaction [[[Lipopolysaccharides co-treated with Uric Acid] affects reactive oxygen species metabolic process] which results in increased abundance of the compound], in RAW 264.7 Cells, Mitochondria (PMID 36796188)
- [Dibutyl Phthalate affects reactive oxygen species metabolic process] which results in increased abundance of the compound, in Spleen (PMID 31712109)
- [Dibutyl Phthalate results in increased reactive oxygen species metabolic process] which results in increased abundance of the compound, in Neocortex, Neurons, Cells, Cultured (PMID 27581038)
- Dichloroacetic Acid inhibits the reaction [[Formaldehyde affects reactive oxygen species metabolic process] which results in increased abundance of the compound], in Hippocampus, Cell Line (PMID 33259821)
- [Dietary Fats affects reactive oxygen species metabolic process] which results in increased abundance of the compound, in Liver (PMID 33265944)
- [Dietary Fats affects reactive oxygen species metabolic process] which results in increased abundance of the compound, in Kidney (PMID 39265716)
- [Diethylhexyl Phthalate affects reactive oxygen species metabolic process] which results in increased abundance of the compound, in Myoblasts, Cell Line (PMID 35659966)
- [Diethylhexyl Phthalate results in increased reactive oxygen species metabolic process] which results in increased abundance of the compound, in Skin, Cell Line, Tumor (PMID 33526986)
- [Diethylhexyl Phthalate results in increased reactive oxygen species metabolic process] which results in increased abundance of the compound, in Liver (PMID 30691201)
- [Diethylhexyl Phthalate results in increased reactive oxygen species metabolic process] which results in increased abundance of the compound, in Embryo, Mammalian, Neurons, Cells, Cultured (PMID 30120713)
- [Diethylhexyl Phthalate results in increased reactive oxygen species metabolic process] which results in increased abundance of the compound, in Embryo, Mammalian, Astrocytes, Cells, Cultured (PMID 30120713)
- [Diethylnitrosamine affects reactive oxygen species metabolic process] which results in increased abundance of the compound, in Liver, Mitochondria (PMID 36037915)
- [diethyl phthalate affects reactive oxygen species metabolic process] which results in increased abundance of the compound, in Hepatocytes, Intracellular Space (PMID 32129097)
- [diethyl phthalate affects reactive oxygen species metabolic process] which results in increased abundance of the compound, in Adipocytes, Intracellular Space (PMID 32129097)
- [Dimethyl Sulfoxide affects reactive oxygen species metabolic process] which results in increased abundance of the compound, in Embryo, Mammalian, Fibroblasts, Cells, Cultured (PMID 33723743)
- [diphenyleneiodonium affects reactive oxygen species metabolic process] which results in decreased abundance of the compound, in Skin, Cell Line, Tumor (PMID 34856342)
- diphenyliodonium inhibits the reaction [[Arsenic results in increased reactive oxygen species metabolic process] which results in increased abundance of the compound], in Hepatocytes, Cells, Cultured, Intracellular Space (PMID 36117518)
- [Diquat affects reactive oxygen species metabolic process] which results in increased abundance of the compound, in Jejunum (PMID 33475796)
- DLGAP4 mRNA alternative form inhibits the reaction [[1-Methyl-4-phenylpyridinium affects reactive oxygen species metabolic process] which results in increased abundance of the compound], in Neurons, Cell Line, Transformed (PMID 37822284)
- [Doxorubicin affects reactive oxygen species metabolic process] which results in increased abundance of the compound, in Mesenchymal Stem Cells, Cells, Cultured (PMID 32335150)
- [Doxorubicin affects reactive oxygen species metabolic process] which results in increased abundance of the compound, in Myocytes, Cardiac (PMID 36639017)
- [Doxorubicin affects reactive oxygen species metabolic process] which results in increased abundance of the compound, in Liver, Cell Line (PMID 36811345)
- epigallocatechin gallate inhibits the reaction [[[sodium arsenite results in increased abundance of Arsenic] which affects reactive oxygen species metabolic process] which results in increased abundance of the compound], in Lymphocytes, Intracellular Space (PMID 31350662)
- [Epinephrine affects reactive oxygen species metabolic process] which results in increased abundance of the compound, in T-Lymphocytes, Cell Line, Tumor (PMID 36423730)
- [erastin affects reactive oxygen species metabolic process] which results in increased abundance of the compound, in Hippocampus, Neurons, Cell Line, Transformed, Intracellular Space (PMID 36584933)
- [erastin results in increased reactive oxygen species metabolic process] which results in increased abundance of the compound, in Bone Marrow, Mesenchymal Stem Cells, Cells, Cultured, Intracellular Space (PMID 38727095)
- ERO1A protein affects the reaction [[arsenite affects reactive oxygen species metabolic process] which results in increased abundance of the compound], in Myoblasts, Mitochondria (PMID 35964836)
- ERO1A protein affects the reaction [[arsenite affects reactive oxygen species metabolic process] which results in increased abundance of the compound], in Myoblasts, Cell Line (PMID 37659621)
- Estradiol inhibits the reaction [[triptolide results in increased reactive oxygen species metabolic process] which results in increased abundance of the compound], in Ovary (PMID 38735593)
- [Ethanol affects reactive oxygen species metabolic process] which results in increased abundance of the compound, in Hepatocytes, Cells, Cultured (PMID 33017621)
- [Ethanol affects reactive oxygen species metabolic process] which results in increased abundance of the compound, in Liver (PMID 34192554)
- [Ethanol affects reactive oxygen species metabolic process] which results in increased abundance of the compound, in Heart Atria (PMID 34864093)
- [Ethanol affects reactive oxygen species metabolic process] which results in increased abundance of the compound, in Hepatocytes, Cell Line (PMID 37271273)
- [Ethylnitrosourea affects reactive oxygen species metabolic process] which results in increased abundance of the compound, in Femur, Bone Marrow (PMID 32902906)
- Fatty Acids, Nonesterified promotes the reaction [[Glucose results in increased reactive oxygen species metabolic process] which results in increased abundance of the compound], in Hepatocytes, Cell Line, Transformed (PMID 39059604)
- [Fatty Acids, Nonesterified results in increased reactive oxygen species metabolic process] which results in increased abundance of the compound, in Hepatocytes, Cell Line, Transformed (PMID 39059604)
- [Fatty Acids, Nonesterified results in increased reactive oxygen species metabolic process] which results in increased abundance of the compound, in Hepatocytes, Cell Line, Transformed, Intracellular Space (PMID 39047806)
- [Fatty Acids, Nonesterified results in increased reactive oxygen species metabolic process] which results in increased abundance of the compound, in Hepatocytes, Cell Line, Transformed, Mitochondria (PMID 39047806)
- ferrostatin-1 inhibits the reaction [[Acrolein affects reactive oxygen species metabolic process] which results in increased abundance of the compound], in Insulin-Secreting Cells, Cell Line (PMID 34813903)
- ferrostatin-1 inhibits the reaction [[Busulfan affects reactive oxygen species metabolic process] which results in increased abundance of the compound], in Testis (PMID 32416107)
- ferrostatin-1 inhibits the reaction [[Busulfan affects reactive oxygen species metabolic process] which results in increased abundance of the compound], in Testis, Cell Line (PMID 38220133)
- ferrostatin-1 inhibits the reaction [[Cisplatin affects reactive oxygen species metabolic process] which results in increased abundance of the compound], in Organ of Corti, Hair Cells, Auditory, Outer, Cell Line, Intracellular Space (PMID 34302894)
- ferrostatin-1 inhibits the reaction [[Ethanol affects reactive oxygen species metabolic process] which results in increased abundance of the compound], in Heart Atria (PMID 34864093)
- ferrostatin-1 inhibits the reaction [[Matrines affects reactive oxygen species metabolic process] which results in increased abundance of the compound], in Fetus, Hepatocytes, Cell Line, Intracellular Space (PMID 37716422)
- ferrostatin-1 inhibits the reaction [[Sevoflurane results in increased reactive oxygen species metabolic process] which results in increased abundance of the compound], in Hippocampus, Neurons, Cell Line, Transformed (PMID 39182851)
- [ferulic acid analog affects reactive oxygen species metabolic process] which results in increased abundance of the compound, in Leydig Cells, Cell Line (PMID 36279966)
- [Ficusin results in increased reactive oxygen species metabolic process] which results in increased abundance of the compound, in Liver, Mitochondria (PMID 39299507)
- Flavonoids inhibits the reaction [[bisphenol A affects reactive oxygen species metabolic process] which results in increased abundance of the compound], in Spermatozoa (PMID 36966614)
- [Fluorouracil affects reactive oxygen species metabolic process] which results in increased abundance of the compound, in Colon, Cell Line, Tumor (PMID 35235860)
- Fluorouracil promotes the reaction [[Valsartan affects reactive oxygen species metabolic process] which results in increased abundance of the compound], in Colon, Cell Line, Tumor (PMID 35235860)
- [[Folic Acid co-treated with Sodium Bicarbonate] affects reactive oxygen species metabolic process] which results in increased abundance of the compound, in Kidney (PMID 25559736)
- [Formaldehyde affects reactive oxygen species metabolic process] which results in increased abundance of the compound, in Hippocampus, Cell Line (PMID 33259821)
- [Formaldehyde affects reactive oxygen species metabolic process] which results in increased abundance of the compound, in Hippocampus, Cells, Cultured (PMID 33259821)
- [Formaldehyde affects reactive oxygen species metabolic process] which results in increased abundance of the compound, in Bone Marrow, Cells, Cultured (PMID 37584494)
- FPS-ZM1 inhibits the reaction [[ALB modified form affects reactive oxygen species metabolic process] which results in increased abundance of the compound], in Heart, Fibroblasts, Cells, Cultured (PMID 34609854)
- fucoxanthin inhibits the reaction [[Glucose affects reactive oxygen species metabolic process] which results in increased abundance of the compound], in Mesangial Cells, Cell Line, Transformed (PMID 33448797)
- [fumonisin B1 affects reactive oxygen species metabolic process] which results in increased abundance of the compound, in Sertoli Cells, Cell Line (PMID 35697133)
- gastrodin inhibits the reaction [[Glutamic Acid affects reactive oxygen species metabolic process] which results in increased abundance of the compound], in Hippocampus, Neurons, Cell Line (PMID 31698019)
- [GCLC protein affects reactive oxygen species metabolic process] which affects the abundance of the compound, in Eye (PMID 35123994)
- ginkgolide B inhibits the reaction [[[APOE protein affects the susceptibility to Dietary Fats] which affects reactive oxygen species metabolic process] which affects the abundance of the compound], in Liver (PMID 32976958)
- [ginsenoside Rb1 affects reactive oxygen species metabolic process] which results in decreased abundance of the compound, in Hippocampus, Synaptosomes (PMID 36682417)
- [ginsenoside Re affects reactive oxygen species metabolic process] which results in decreased abundance of the compound, in Hippocampus, Synaptosomes (PMID 36682417)
- ginsenoside Rg1 inhibits the reaction [[Chlorpyrifos affects reactive oxygen species metabolic process] which results in increased abundance of the compound], in Brain (PMID 36811218)
- [Glucose affects reactive oxygen species metabolic process] which results in increased abundance of the compound, in Podocytes, Cell Line, Transformed, Intracellular Space (PMID 33270355)
- [Glucose affects reactive oxygen species metabolic process] which results in increased abundance of the compound, in Mesangial Cells, Cell Line, Transformed (PMID 33448797)
- [Glucose affects reactive oxygen species metabolic process] which results in increased abundance of the compound, in Skull, Osteoblasts, Cells, Cultured (PMID 33450223)
- [Glucose affects reactive oxygen species metabolic process] which results in increased abundance of the compound, in Insulin-Secreting Cells, Cell Line, Tumor, Intracellular Space (PMID 34225579)
- [Glucose affects reactive oxygen species metabolic process] which results in increased abundance of the compound, in Microglia, Cell Line (PMID 38334676)
- [[Glucose deficiency co-treated with Oxygen deficiency] affects reactive oxygen species metabolic process] which results in increased abundance of the compound, in Neurons, Cell Line, Tumor (PMID 33759271)
- [Glucose results in increased reactive oxygen species metabolic process] which results in increased abundance of the compound, in Hepatocytes, Cell Line, Transformed (PMID 39059604)
- [Glutamic Acid affects reactive oxygen species metabolic process] which results in increased abundance of the compound, in Hippocampus, Neurons, Cell Line (PMID 31698019)
- [Glutamic Acid affects reactive oxygen species metabolic process] which results in increased abundance of the compound, in Hippocampus, Cell Line, Transformed (PMID 26447207)
- [Glutamic Acid affects reactive oxygen species metabolic process] which results in increased abundance of the compound, in Hippocampus, Neurons, Cell Line, Transformed (PMID 37777167)
- Glutathione inhibits the reaction [[Buthionine Sulfoximine affects reactive oxygen species metabolic process] which results in increased abundance of the compound], in Kidney Tubules, Collecting, Cell Line, Intracellular Space (PMID 33309544)
- Glutathione inhibits the reaction [[Buthionine Sulfoximine affects reactive oxygen species metabolic process] which results in increased abundance of the compound], in Kidney Tubules, Collecting, Cell Line, Mitochondria (PMID 33309544)
- Glutathione inhibits the reaction [[[Vehicle Emissions results in increased abundance of Particulate Matter] which results in increased reactive oxygen species metabolic process] which results in increased abundance of the compound], in Testis, Epithelial Cells, Cell Line, Transformed, Intracellular Space (PMID 38768936)
- [Glutathione results in decreased reactive oxygen species metabolic process] which results in decreased abundance of the compound, in Testis, Epithelial Cells, Cell Line, Transformed, Intracellular Space (PMID 38768936)
- Glyburide inhibits the reaction [[[Maneb co-treated with Paraquat] affects reactive oxygen species metabolic process] which results in increased abundance of the compound], in Mesencephalon (PMID 34052309)
- Glyburide inhibits the reaction [[[Paraquat co-treated with Maneb] affects reactive oxygen species metabolic process] which results in increased abundance of the compound], in Brain Stem (PMID 32375810)
- [glycidamide affects reactive oxygen species metabolic process] which results in increased abundance of the compound, in Epididymis, Spermatozoa (PMID 35032568)
- [Gossypol affects reactive oxygen species metabolic process] which results in increased abundance of the compound, in Oocytes (PMID 34509492)
- GYY 4137 inhibits the reaction [[[Vehicle Emissions results in increased abundance of Particulate Matter] which results in increased reactive oxygen species metabolic process] which results in increased abundance of the compound], in Testis, Epithelial Cells, Cell Line, Transformed, Intracellular Space (PMID 38768936)
- [GYY 4137 results in decreased reactive oxygen species metabolic process] which results in decreased abundance of the compound, in Testis, Epithelial Cells, Cell Line, Transformed, Intracellular Space (PMID 38768936)
- HIF1A protein affects the reaction [[[Glucose deficiency co-treated with Oxygen deficiency] affects reactive oxygen species metabolic process] which results in increased abundance of the compound], in Neurons, Cell Line, Tumor (PMID 33759271)
- HIF1A protein affects the reaction [MIR186 mRNA affects the reaction [[[Glucose deficiency co-treated with Oxygen deficiency] affects reactive oxygen species metabolic process] which results in increased abundance of the compound]], in Neurons, Cell Line, Tumor (PMID 33759271)
- [Hydrogen Peroxide affects reactive oxygen species metabolic process] which results in increased abundance of the compound, in Keratinocytes, Cell Line, Tumor (PMID 26513129)
- [Hydrogen Peroxide affects reactive oxygen species metabolic process] which results in increased abundance of the compound, in Hippocampus, Cell Line, Transformed (PMID 26447207)
- [Hydrogen Peroxide affects reactive oxygen species metabolic process] which results in increased abundance of the compound, in NIH 3T3 Cells (PMID 34369038)
- [Hydrogen Peroxide affects reactive oxygen species metabolic process] which results in increased abundance of the compound, in Lens, Crystalline, Epithelial Cells, Cell Line (PMID 35123994)
- [Hydrogen Peroxide results in increased reactive oxygen species metabolic process] which results in increased abundance of the compound, in RAW 264.7 Cells (PMID 38053484)
- [Idarubicin results in increased reactive oxygen species metabolic process] which results in increased abundance of the compound, in Myocytes, Cardiac, Cell Line, Transformed, Intracellular Space (PMID 34787021)
- [IL1B protein affects reactive oxygen species metabolic process] which results in increased abundance of the compound, in Myocytes, Cardiac, Cell Line (PMID 32898504)
- [Imatinib Mesylate results in increased reactive oxygen species metabolic process] which results in increased abundance of the compound, in Liver, Cell Line, Transformed (PMID 39134127)
- imeglimin inhibits the reaction [[Glucose affects reactive oxygen species metabolic process] which results in increased abundance of the compound], in Microglia, Cell Line (PMID 38334676)
- Imipramine affects the reaction [caryophyllene inhibits the reaction [[lipopolysaccharide, E coli O55-B5 affects reactive oxygen species metabolic process] which results in increased abundance of the compound]], in Brain, Microglia, Cells, Cultured, Intracellular Space (PMID 30620895)
- Imipramine inhibits the reaction [[lipopolysaccharide, E coli O55-B5 affects reactive oxygen species metabolic process] which results in increased abundance of the compound], in Brain, Microglia, Cells, Cultured, Intracellular Space (PMID 30620895)
- [INS2 protein affects reactive oxygen species metabolic process] which affects the abundance of the compound, in Kidney (PMID 29211853)
- iodopravadoline inhibits the reaction [1,1-dimethylbutyl-1-deoxy-Delta(9)-THC inhibits the reaction [[lipopolysaccharide, E coli O55-B5 affects reactive oxygen species metabolic process] which results in increased abundance of the compound]], in Brain, Microglia, Cells, Cultured, Intracellular Space (PMID 30620895)
- iodopravadoline inhibits the reaction [caryophyllene inhibits the reaction [[lipopolysaccharide, E coli O55-B5 affects reactive oxygen species metabolic process] which results in increased abundance of the compound]], in Brain, Microglia, Cells, Cultured, Intracellular Space (PMID 30620895)
- [Isoflurane affects reactive oxygen species metabolic process] which results in increased abundance of the compound, in Hippocampus, Neurons, Cell Line, Transformed, Intracellular Space (PMID 32663520)
- [Isoflurane affects reactive oxygen species metabolic process] which results in increased abundance of the compound, in Hippocampus, Neurons, Cell Line, Transformed (PMID 35164634)
- [Isoniazid affects reactive oxygen species metabolic process] which results in increased abundance of the compound, in Oocytes (PMID 33771660)
- JDP2 protein affects the reaction [[Dimethyl Sulfoxide affects reactive oxygen species metabolic process] which results in increased abundance of the compound], in Embryo, Mammalian, Fibroblasts, Cells, Cultured (PMID 33723743)
- jujuboside A inhibits the reaction [Fatty Acids, Nonesterified promotes the reaction [[Glucose results in increased reactive oxygen species metabolic process] which results in increased abundance of the compound]], in Hepatocytes, Cell Line, Transformed (PMID 39059604)
- jujuboside A inhibits the reaction [[lipopolysaccharide, E coli O55-B5 results in increased reactive oxygen species metabolic process] which results in increased abundance of the compound], in Myocardium (PMID 36502962)
- [lanthanum chloride affects reactive oxygen species metabolic process] which results in increased abundance of the compound, in Testis (PMID 33098623)
- [lead acetate results in increased abundance of Lead] promotes the reaction [[[cupric chloride results in increased abundance of Copper] which results in increased reactive oxygen species metabolic process] which results in increased abundance of the compound], in Neurons, Cell Line, Transformed (PMID 40010429)
- [[lead acetate results in increased abundance of Lead] which results in increased reactive oxygen species metabolic process] which results in increased abundance of the compound, in Neurons, Cell Line, Transformed (PMID 40010429)

Compound: Reactive Oxygen Species (MeSH D017382)
